A KEGG ortholog group

Reactions catalysed
- L-Serine + Acetyl-CoA <=> O-Acetyl-L-serine + CoA (R00586)
- Acetyl-CoA + L-Homoserine <=> CoA + O-Acetyl-L-homoserine (R01776)

Pathways
- Biosynthesis of various antibiotics (map00998)
- Metabolic pathways (map01100)
- Biosynthesis of secondary metabolites (map01110)

Modules
- Cycloserine biosynthesis, arginine/serine => cycloserine (M00785)

Functional classification
- Enzymes > 2. Transferases > 2.3  Acyltransferases > 2.3.1  Transferring groups other than aminoacyl groups > 2.3.1.30  serine O-acetyltransferase
- Enzymes > 2. Transferases > 2.3  Acyltransferases > 2.3.1  Transferring groups other than aminoacyl groups > 2.3.1.31  homoserine O-acetyltransferase

The ortholog described above: serine/homoserine O-acetyltransferase
KEGG ortholog K19726
Symbol: dcsE
EC: 2.3.1.30, 2.3.1.31

Cross-references
- COG: COG2021
- GO: 0009001 0004414

References
- Kumagai T et al. Molecular cloning and heterologous expression of a biosynthetic gene cluster for the antitubercular agent D-cycloserine produced by Streptomyces lavendulae. Antimicrob Agents Chemother 54:1132-9 (2010) doi:10.1128/AAC.01226-09
- Oda K et al. Crystallographic study to determine the substrate specificity of an L-serine-acetylating enzyme found in the D-cycloserine biosynthetic pathway. J Bacteriol 195:1741-9 (2013) doi:10.1128/JB.02085-12
